A lipid-related gene of Homo sapiens (LIPID MAPS Proteome Database).

EC Number: 2.7.8.27
Summary: Sphingomyelin, a major component of cell and Golgi membranes, is made by the transfer of phosphocholine from phosphatidylcholine onto ceramide, with diacylglycerol as a side product. The protein encoded by this gene is an enzyme that catalyzes this reaction primarily at the cell membrane. The synthesis is reversible, and this enzyme can catalyze the reaction in either direction. The encoded protein is required for cell growth. Three transcript variants encoding the same protein have been found for this gene. There is evidence for more variants, but the full-length nature of their transcripts has not been determined.[provided by RefSeq, Oct 2008]
Catalytic Activity: A ceramide + a phosphatidylcholine = a sphingomyelin + a 1,2-diacyl-sn-glycerol.
Enzyme Regulation: Inhibited by bacterial PC-phospholipase C inhibitor D609.
Function: Sphingomyelin synthases synthesize the sphingolipid, sphingomyelin, through transfer of the phosphatidyl head group, phosphatidylcholine, on to the primary hydroxyl of ceramide. The reaction is bidirectional depending on the respective levels of the sphingolipid and ceramide. Plasma membrane SMS2 can also convert phosphatidylethanolamine (PE) to ceramide phosphatidylethanolamine (CPE). Major form in liver. Required for cell growth in certain cell types. Regulator of cell surface levels of ceramide, an important mediator of signal transduction and apoptosis. Regulation of sphingomyelin (SM) levels at the cell surface affects insulin sensitivity. {ECO
Ptm: Palmitoylated on Cys-331, Cys-332, Cys-343 and Cys-348; which plays an important role in plasma membrane localization.
Similarity: Belongs to the sphingomyelin synthase family.
Subcellular Location: Cell membrane; Multi-pass membrane protein. Golgi apparatus membrane; Multi-pass membrane protein. Note=Predominantly plasma membrane, some in Golgi apparatus. Some localization in the perinuclear region where it colocalizes with a sialyltransferase.
Tissue Specificity: Brain, heart, kidney, liver, muscle and stomach. Also expressed in a number of cell lines such as carcinoma HeLa cells, hepatoma Hep-G2 cells, and colon carcinoma Caco-2 cells.
KEGG pathways: Sphingolipid metabolism
BioCyc pathways: sphingomyelin metabolism
Reactome pathways: Sphingolipid de novo biosynthesis
GO function: ceramide cholinephosphotransferase activity (IDA); kinase activity (IEA); sphingomyelin synthase activity (IEA)
GO process: small molecule metabolic process (TAS); sphingolipid biosynthetic process (TAS); sphingolipid metabolic process (TAS); sphingomyelin biosynthetic process (IDA)
GO component: Golgi apparatus (IDA); integral component of Golgi membrane (IDA); integral component of cell outer membrane (IEA); integral component of plasma membrane (IDA); plasma membrane (TAS)
Domains: Sphingomyelin synthase-like domain

Name of this entry: SGMS2, sphingomyelin synthase 2 (Homo sapiens).